Pathway figure: The development of SARS-CoV-2 induced osteoarthritis
Paper: Cracking the code: ET-1 signaling unlocks new therapies for virus-induced osteoarthritis. Wern Hann Ng, et al. Npj Viruses. 2024;2(NA). PMC11721126, F1
Text mining of the figure suggests these Homo sapiens genes: MMP1, MMP13, EDN1, EDNRA, EDNRB, TNFSF11, TNF

Caption: SARS-CoV-2 infection induces osteochondral damage by activating the interaction between the viral spike protein and the ET-1 signaling pathway. ET-1 increases vascular permeability, facilitating the infiltration of inflammatory cells into joint tissues and elevating levels of TNF, IL-6, and IL-1β. The spike protein activates RANKL, disrupting the RANKL-OPG balance, while also upregulating MMP1 and MMP13, leading to collagen breakdown, bone resorption, and cartilage degradation. The effect of ET-1 can be mitigated by using Macitentan, which helps alleviate SARS-CoV-2-induced joint damage
